C7 (complement C7)
Homo sapiens, OmniPath curated transcription factor targets

Targets, with the resources that list them (3):
- CEBPB (CCAAT enhancer binding protein beta): KEGG
- IRF3 (interferon regulatory factor 3): KEGG
- NFKB1 (nuclear factor kappa B subunit 1): KEGG
